EC 4.1.1.99: phosphomevalonate decarboxylase

Reaction catalysed:
- (R)-5-phosphomevalonate + ATP = isopentenyl phosphate + ADP + CO2 + phosphate
Comments:
- The enzyme participates in a mevalonate pathway that occurs in halophilic archaea.
- The activity is also present in eubacteria of the Chloroflexi phylum. cf. EC 4.1.1.33 and EC 4.1.1.110.
Class: Lyases (EC 4.-.-.-) > Carbon-carbon lyases (EC 4.1.-.-) > Carboxy-lyases (EC 4.1.1.-)
Rhea reactions: (R)-5-phosphomevalonate + ATP = isopentenyl phosphate + ADP + CO2 + phosphate (RHEA:40955)

Swiss-Prot proteins (1 in 1 organisms):
- Haloferax volcanii (strain ATCC 29605 / DSM 3757 / JCM 8879 / NBRC 14742 / NCIMB 2012 / VKM B-1768 / DS2) (Halobacterium volcanii): mvaD (D4GXZ3)
